MNXR97091: Diacylglycerol kinase (n-C12:0)

Reaction: ATP (MNXM3) + 1,2-Diacyl-sn-glycerol (didodecanoyl, n-C12:0) (MNXM4939) = ADP (MNXM40333) + 1,2-didodecanoyl-sn-glycerol 3-phosphate (MNXM90509)
Mass and charge balanced.
EC numbers: 2.7.1.107 (diacylglycerol kinase (ATP))

The same reaction in each source database:
- BiGG DAGK120 (Diacylglycerol kinase (n-C12:0)): ADP C10H12N5O10P2 + H+ + 1,2-didodecanoyl-sn-glycerol 3-phosphate = 1,2-Diacyl-sn-glycerol (didodecanoyl, n-C12:0) + ATP C10H12N5O13P3
- ModelSEED rxn08294 (diacylglycerol kinase (n-C12:0); DAGK120): ATP + 1,2-Diacyl-sn-glycerol didodecanoyl = ADP + 1,2-didodecanoyl-sn-glycerol 3-phosphate
- VMH DAGK120: ATP + 1,2-Diacyl-sn-glycerol (didodecanoyl, n-C12:0) => h + ADP + 1,2-didodecanoyl-sn-glycerol 3-phosphate
